Anxa5 (MGI:MGI:106008)
GO-CAM causal activity model. Organism: Mus musculus.

Annotated activities:
- Anxa5 acts causally upstream of or within obsolete response to organic substance [PMID 16455971]
- Anxa5 has phosphatidylserine binding [PMID 12000961]
Other statements:
- Anxa5 (located in external side of plasma membrane (part of lens fiber)) [PMID 19623612]
- Anxa5 (located in external side of plasma membrane) [PMID 21508411]